N-acetyl-beta-D-glucosaminyl-(1->4)-1,6-anhydro-N-acetyl-beta-D-muramate(out) + n H(+)(out) = N-acetyl-beta-D-glucosaminyl-(1->4)-1,6-anhydro-N-acetyl-beta-D-muramate(in) + n H(+)(in)
Rhea reaction RHEA:76367

Participants:
- N-acetyl-beta-D-glucosaminyl-(1->4)-1,6-anhydro-N-acetyl-beta-D-muramate [GlcNAc-1,6-anhMurNAc(1−)] (outside): CHEBI:195209; formula C19H29N2O12, charge -1; SMILES CC(=O)N[C@H]1[C@H](O[C@H]2[C@H](O[C@H](C)C(=O)[O-])[C@@H](NC(C)=O)[C@@H]3OC[C@H]2O3)O[C@H](CO)[C@@H](O)[C@@H]1O
- n x H(+) [hydron] (outside): CHEBI:15378; formula H, charge 1; SMILES [H+]
- N-acetyl-beta-D-glucosaminyl-(1->4)-1,6-anhydro-N-acetyl-beta-D-muramate [GlcNAc-1,6-anhMurNAc(1−)] (inside): CHEBI:195209; formula C19H29N2O12, charge -1; SMILES CC(=O)N[C@H]1[C@H](O[C@H]2[C@H](O[C@H](C)C(=O)[O-])[C@@H](NC(C)=O)[C@@H]3OC[C@H]2O3)O[C@H](CO)[C@@H](O)[C@@H]1O
- n x H(+) [hydron] (inside): CHEBI:15378; formula H, charge 1; SMILES [H+]
Reaction SMILES (left to right): [H][C@@]1(O[C@H]2[C@H](O[C@H](C)C(=O)[O-])[C@@H](NC(C)=O)[C@@H]3OC[C@H]2O3)O[C@H](CO)[C@@H](O)[C@H](O)[C@H]1NC(C)=O.[H+].[H+].[H+].[H+].[H+]>>[H][C@@]1(O[C@H]2[C@H](O[C@H](C)C(=O)[O-])[C@@H](NC(C)=O)[C@@H]3OC[C@H]2O3)O[C@H](CO)[C@@H](O)[C@H](O)[C@H]1NC(C)=O.[H+].[H+].[H+].[H+].[H+]
Status: approved, transport across a membrane, chemically balanced.

Literature: PMID:12426329
